Reticulon-4-interacting protein 1, mitochondrial (gene RTN4IP1, UniProt Q8WWV3, HMDBP11386, locus 6q21); also called NOGO-interacting mitochondrial protein

Organism: Homo sapiens
EC: 1.6.5.-
Location: Mitochondrion
General function: Involved in zinc ion binding
Specific function: Appears to be a potent inhibitor of regeneration following spinal cord injury
Domains: ADH_zinc_N (PF00107), ADH_N (PF08240)

Associated metabolites
Propyl alcohol; 1-Butanol; Isobutanol; 1-Pentanol; 1-Hexanol; Isopropyl alcohol

Gene Ontology
Function: ion binding; cation binding; metal ion binding; binding; catalytic activity; transition metal ion binding; zinc ion binding; oxidoreductase activity
Process: metabolic process; oxidation reduction

References
PMID 14574404, PMID 14702039, PMID 15489334, PMID 12067236